Pathway figure: BAF60c in skeletal muscle glucose metabolism and regeneration
Paper: The multifaceted roles of BAF60 subunits in muscle: regulation of differentiation, reprogramming, and metabolic homeostasis. Yaoxia Liu, et al. Front Cell Dev Biol. 2025;13(NA). PMC12240974, F1
Candidate Homo sapiens genes, from OCR of the figure and alias matching: SIX4, DEPTOR, DKK3

Caption: Role of BAF60c in skeletal muscle glucose metabolism and regeneration. BAF60c promotes glycolytic metabolism and muscle regeneration by activating the Deptor–AKT signaling pathway and suppressing Dkk3-mediated inhibitory signals. Its function is regulated by glucose sensing, sulfonylurea action, and ERK signaling in metabolic disease states. The figure is based on illustrations from Wang et al. (2018) and Meng et al. (2017), with modifications to incorporate additional pathways and findings relevant to this study. VDCC, Voltage-Dependent Calcium Channel; KATP, ATP-Sensitive Potassium Channel; CaMKII, Calcium/Calmodulin-Dependent Protein Kinase II; HDAC5, Histone Deacetylase 5; SWI/SNF, SWItch/Sucrose Non-Fermentable; AKT, Protein Kinase B; Deptor, DEP Domain-Containing MTOR-Interacting Protein; ERK, Extracellular Signal-Regulated Kinase; Dkk3, Dickkopf-3; T2D, Type 2 Diabetes; ECM, Extracellular Matrix
